WRKY7 regulon
Arabidopsis thaliana, ATRM (Arabidopsis Transcriptional Regulatory Map)

Regulator gene: AT4G24240, WRKY DNA-binding protein 7

Repressed targets (1):
- PR1 (AT2G14610), pathogenesis-related protein 1: PMID 16963526
